Pathway figure: Long-term ERK Inhibition in KRAS-mutant Pancreatic Cancer Is Associated with MYC Degradation and Senescence-like Growth Suppression
Paper: Long-term ERK Inhibition in KRAS-mutant Pancreatic Cancer Is Associated with MYC Degradation and Senescence-like Growth Suppression. Tikvah K. Hayes, et al. Cancer Cell. ;29(1):75-89. PMC4816652, Figure 8
Possible Homo sapiens genes, matched automatically to the figure's text: MAPKBP1, CERK, BCR, MAPK8, PAK3, MAP2, PRKCH, ACVR2A, SMAD5, SMAD1, ILK, MINK1

Caption: Pathway analysis based on Ingenuity Pathway Knowledge Base. The highest scoring networks (Post-translational Modification, Cell Morphology, Cellular Assembly and Organization; score 29, p-values < 0.05) were obtained from the proteins identified in our kinome-wide siRNA SCH772984 resistance screen. A black solid line represents a direct relationship between two nodes. A dotted line represents an indirect interaction between two nodes. Shaded nodes are the genes identified in our screen.See also .
